EC 4.2.2.2: pectate lyase (BRENDA) (part 6 of 9)
Reaction: Eliminative cleavage of (1->4)-alpha-D-galacturonan to give oligosaccharides with 4-deoxy-alpha-D-galact-4-enuronosyl groups at their non-reducing ends

Protein in Thermoclostridium stercorarium: pel9A (Q76EC9) [Si Si 2005, Si Si 2006]
Substrates and products in Thermoclostridium stercorarium: pectin -> ? (apple or citrus pectin, activity with pectin is lower than activity with polygalacturonate) [Si Si 2005]; polygalacturonic acid -> ? [Si Si 2005, Si Si 2006]; pectin -> ? (apple pectin, citrus pectin, as the percentage of methylation in pectin becomes higher, the activities become lower) [Si Si 2006]
Metals and ions in Thermoclostridium stercorarium: Ca2+ (strong activation, optimal activity at 0.05 mM CaCl2) [Si Si 2005]; Ca2+ (absolute requirement, maximal activity of recombinantly expressed full-length enzyme at 0.05 mM, maximal activity of recombinantly expressed catalytic module CM9-1 at 0.02 mM, maximal activity of recombinantly expressed catalytic module CM9-2 at 0.1 mM) [Si Si 2006]
Subunits in Thermoclostridium stercorarium: x * 135171, calculated from sequence [Si Si 2005]; x * 133297, recombinant full-length enzyme, SDS-PAGE [Si Si 2006]; x * 58513, recombinantly expressed catalytic module CM9-1, SDS-PAGE [Si Si 2006]; x * 76383, recombinantly expressed catalytic module CM9-2, SDS-PAGE [Si Si 2006]
Molecular weight in Thermoclostridium stercorarium: 135171 Da (x * 135171, calculated from sequence) [Si Si 2005]; 58513 Da (x * 58513, recombinantly expressed catalytic module CM9-1, SDS-PAGE) [Si Si 2006]; 76383 Da (x * 76383, recombinantly expressed catalytic module CM9-2, SDS-PAGE) [Si Si 2006]; 133297 Da (x * 133297, recombinant full-length enzyme, SDS-PAGE) [Si Si 2006]
pH optimum in Thermoclostridium stercorarium: 7 [Si Si 2005, Si Si 2006]
Temperature optimum in Thermoclostridium stercorarium: 65 °C [Si Si 2005, Si Si 2006]
Temperature range in Thermoclostridium stercorarium: 50-70 °C (about 30% of maximal activity at 50°C and at 70°C) [Si Si 2005]
pH stability in Thermoclostridium stercorarium: 3-10 (4°C, 12 h, stable in the range) [Si Si 2005]; 3-10 (4°C, 12 h, stable) [Si Si 2006]
Thermal stability in Thermoclostridium stercorarium: 70 °C (10 min, stable up to) [Si Si 2005]; 70 °C (pH 7, 10 min, absence of substrate, stable) [Si Si 2006]
Cloning in Thermoclostridium stercorarium: full-length enzyme and catalytic modules CM9-1 and CM9-2 are separately expressed in Escherichia coli [Si Si 2006]
Purification in Thermoclostridium stercorarium: recombinant [Si Si 2005]
Names used in Thermoclostridium stercorarium: pectate lyase 9A [Si Si 2005]; Pel9A [Si Si 2006]

Protein in Bacillus sp. N16-5: pelA (D0VP31) [Zhou 2015]
Substrates and products in Bacillus sp. N16-5: polygalacturonic acid -> unsaturated oligogalacturonides [Zhou 2015]; ramie fiber -> ? [Zhou 2015]
KM in Bacillus sp. N16-5: for polygalacturonic acid (Km value is 1.13 mg/ml for wild-type, 1.20 mg/ml for mutant S271G, 1.12 mg/ml for mutant E241I, 1.28 mg/ml for mutant T178A, 1.74 mg/ml for mutant N186D/I211V/A254T/S271G/N289H, and 3.96 mg/ml for mutant 124I/T178A/N186D/I211V/A254T/S271G/N289H, respectively, pH 10.5, 50°C) [Zhou 2015]
kcat in Bacillus sp. N16-5: 526 s-1 for polygalacturonic acid (mutant 124I/T178A/N186D/I211V/A254T/S271G/N289H, pH 10.5, 50°C) [Zhou 2015]; 1532 s-1 for polygalacturonic acid (mutant T178A, pH 10.5, 50°C) [Zhou 2015]; 2492 s-1 for polygalacturonic acid (mutant E241I, pH 10.5, 50°C) [Zhou 2015]; 3319 s-1 for polygalacturonic acid (wild-type, pH 10.5, 50°C) [Zhou 2015]; 3637 s-1 for polygalacturonic acid (mutant S271G, pH 10.5, 50°C) [Zhou 2015]; 3932 s-1 for polygalacturonic acid (mutant N186D/I211V/A254T/S271G/N289H, pH 10.5, 50°C) [Zhou 2015]
kcat/KM in Bacillus sp. N16-5: for polygalacturonic acid (kcat/Km value is 2932 ml/mg/s for wild-type, 3044 ml/mg/s for mutant S271G, 2219 ml/mg/s for mutant E241I, 1196 ml/mg/s for mutant T178A, 2255 ml/mg/s for mutant N186D/I211V/A254T/S271G/N289H, and 133 ml/mg/s for mutant 124I/T178A/N186D/I211V/A254T/S271G/N289H, respectively, pH 10.5, 50°C) [Zhou 2015]
Specific activity in Bacillus sp. N16-5: 293 µmol/min/mg (mutant 124I/T178A/N186D/I211V/A254T/S271G/N289H, pH 10.5, 50°C) [Zhou 2015]; 1870 µmol/min/mg (wild-type, pH 10.5, 50°C) [Zhou 2015]; 2305 µmol/min/mg (mutant N186D/I211V/A254T/S271G/N289H, pH 10.5, 50°C) [Zhou 2015]
Variants in Bacillus sp. N16-5: E124I (mutant displays increased thermostability) [Zhou 2015]; E124I/T178A/N186D/I211V/A254T/S271G/N289H (140fold increase in the t50 value at 50°C, accompanied by an 84.3% decrease in activity) [Zhou 2015]; K313R (mutation does not improve thermostability) [Zhou 2015]; N186D/I211V/A254T/S271G/N289H (24fold increase in the t50 value at 50°C, with a 23.3% increase in activity) [Zhou 2015]; R72S (mutation does not improve thermostability) [Zhou 2015]; S233C (mutation does not improve thermostability) [Zhou 2015]; S271G (mutant displays increased thermostability) [Zhou 2015]; S308L (mutation does not improve thermostability) [Zhou 2015]; T178A (mutant displays increased thermostability) [Zhou 2015]
Thermal stability in Bacillus sp. N16-5: 50 °C (time at which the enzyme loses 50% of its initial activity, i.e. t50 value, is 10 min for wild-type, 240 min for mutant N186D/I211V/A254T/S271G/N289H, 1400 min for mutant E124I/T178A/N186D/I211V/A254T/S271G/N289H, respectively) [Zhou 2015]
Names used in Bacillus sp. N16-5: PelA [Zhou 2015]

Protein in Thermobifida fusca: studied in [Stutzenberger 1987, Payasi 2009]
Substrates and products in Thermobifida fusca: pectin -> ? [Stutzenberger 1987, Payasi 2009]; polygalacturonate -> unsaturated oligogalacturonides (pectate lyase cleaves the alpha-1,4 glycosidic bonds of polygalacturonate via a beta-elimination reaction) [Payasi 2009]
Metals and ions in Thermobifida fusca: Ca2+ (required) [Stutzenberger 1987]
Inhibitors (-) in Thermobifida fusca: 2-mercaptoethanol (0.0022 mM, 50% inhibition) [Stutzenberger 1987]; Cd2+ [Stutzenberger 1987]; dithiothreitol (0.0104 mM, 50% inhibition) [Stutzenberger 1987]; Hg2+ [Stutzenberger 1987]; Pb2+ [Stutzenberger 1987]
Ki in Thermobifida fusca: 0.0022 mM for 2-mercaptoethanol [Stutzenberger 1987]; 0.0104 mM for dithiothreitol [Stutzenberger 1987]
KM in Thermobifida fusca: the Km-value for pectin increases 30000fold as the percent esterification of the substrate increases from 0 to 60% [Stutzenberger 1987]
Localisation in Thermobifida fusca: extracellular [Stutzenberger 1987]
Source tissue in Thermobifida fusca: culture medium [Stutzenberger 1987]
Post-translational modification in Thermobifida fusca: side-chain modification (contains 0.195 mg of glucose equivalents per mg of protein) [Stutzenberger 1987]
Subunits in Thermobifida fusca: x * 55000, SDS-PAGE [Stutzenberger 1987]
Molecular weight in Thermobifida fusca: 55000 Da (x * 55000, SDS-PAGE) [Stutzenberger 1987]; 56000 Da (SDS-PAGE) [Payasi 2009]
pH optimum in Thermobifida fusca: 10.5 [Stutzenberger 1987, Payasi 2009]
Temperature optimum in Thermobifida fusca: 60 °C [Stutzenberger 1987, Payasi 2009]
pI in Thermobifida fusca: 4.2 (isoelectric focusing) [Payasi 2009]
Thermal stability in Thermobifida fusca: Ca2+ slightly enhances thermal stability [Stutzenberger 1987]
Oxidation stability in Thermobifida fusca: bubbling O2 through the enzyme preparation increases activity 63% [Stutzenberger 1987]
Names used in Thermobifida fusca: Pel [Payasi 2009]

Protein in Lysinibacillus fusiformis: D8X179 (Lysinibacillus fusiformis, isolated from fermenting cocoa beans) [Ouattara 2010]; studied in [Ouattara 2011]
Substrates and products in Lysinibacillus fusiformis: substrates are 45% methylated pectin or polygalacturonate [Ouattara 2010]
Metals and ions in Lysinibacillus fusiformis: Ca2+ (activates 208% at 0.2 mM) [Ouattara 2010]; Cu2+ (activates 19% at 0.2 mM) [Ouattara 2010]; Fe2+ and Ni2+ do not significantly affect the activity of Pel-90 [Ouattara 2010]
Inhibitors (-) in Lysinibacillus fusiformis: Ba2+ (21% inhibition at 0.2 mM) [Ouattara 2010]; Mg2+ (8.4% inhibition at 0.2 mM) [Ouattara 2010]; Mn2+ (82% inhibition at 0.2 mM) [Ouattara 2010]; Se2+ (10% inhibition at 0.2 mM) [Ouattara 2010]; Zn2+ (97% inhibition at 0.2 mM) [Ouattara 2010]
Function in Lysinibacillus fusiformis: implication of Bacillus sp. in the production of pectinolytic enzymes during cocoa fermentation [Ouattara 2011]
Source tissue in Lysinibacillus fusiformis: pectate lyase production in Bacilli studied is modulated by the growth phase and by the carbon source present in the medium, high level expression in Bacillus fusiformis [Ouattara 2011]
pH optimum in Lysinibacillus fusiformis: 8 [Ouattara 2010]
pH range in Lysinibacillus fusiformis: 3-10.5 (activity range) [Ouattara 2010]
Temperature optimum in Lysinibacillus fusiformis: 37 °C (assay at) [Ouattara 2010]
Temperature range in Lysinibacillus fusiformis: 30-70 °C (activity range) [Ouattara 2010]
pI in Lysinibacillus fusiformis: 9.8 (isoelectric focusing) [Ouattara 2011]
pH stability in Lysinibacillus fusiformis: 3-10 (pH ranging from 3.0 to 10.0 does not significantly influence the stability of the enzyme, but the enzyme seems to be more stable at its optimum pH) [Ouattara 2010]
Cloning in Lysinibacillus fusiformis: DNA and amino acid sequence determnination and analysis [Ouattara 2010]
Purification in Lysinibacillus fusiformis: native Pel-90 from supernatant by ammonium sulfate fractionation and cation exchange chromatography [Ouattara 2010]
Names used in Lysinibacillus fusiformis: Pel-90 [Ouattara 2010]

Protein in Erwinia aroidea: studied in [Kamimiya 1977]
Natural substrates and products in Erwinia aroidea: pectin or pectic acid as inducer [Kamimiya 1977]
Substrates and products in Erwinia aroidea: pectic acid -> oligouronides of heterogeneous size [Kamimiya 1977]; pectin -> ? (with low methoxyl content) [Kamimiya 1977]
Metals and ions in Erwinia aroidea: Ca2+ (stimulates) [Kamimiya 1977]
Inhibitors (-) in Erwinia aroidea: Ba2+ [Kamimiya 1977]; Co2+ [Kamimiya 1977]; EDTA [Kamimiya 1977]; Hg2+ [Kamimiya 1977]; Mn2+ [Kamimiya 1977]; Ni2+ [Kamimiya 1977]
Localisation in Erwinia aroidea: extracellular [Kamimiya 1977]
Source tissue in Erwinia aroidea: culture medium [Kamimiya 1977]
Molecular weight in Erwinia aroidea: 36000-38000 Da (gel filtration) [Kamimiya 1977]
pH optimum in Erwinia aroidea: 9-9.2 [Kamimiya 1977]
Temperature optimum in Erwinia aroidea: 35 °C [Kamimiya 1977]
pH stability in Erwinia aroidea: 7-8.5 (30°C, stable) [Kamimiya 1977]
Thermal stability in Erwinia aroidea: 30 °C (pH 7.0-8.5, stable) [Kamimiya 1977]; 50 °C (10 min, 50% loss of activity) [Kamimiya 1977]

Protein in Penicillium sp. 'occitanis': studied in [Damak 2011]
Natural substrates and products in Penicillium sp. 'occitanis': polygalacturonic acid -> ? [Damak 2011]
Metals and ions in Penicillium sp. 'occitanis': Ca2+ (stabilizes, best activating metal ion, optimally at 2 mM) [Damak 2011]; divalent cations are required for maximum activity [Damak 2011]
Inhibitors (-) in Penicillium sp. 'occitanis': EDTA (complete inhibition at 2 mM) [Damak 2011]
KM in Penicillium sp. 'occitanis': 0.0136 mM for polygalacturonic acid (pH 9.0, 60°C) [Damak 2011]; 0.0199 mM for polygalacturonic acid (pH 7.0, 60°C) [Damak 2011]
Specific activity in Penicillium sp. 'occitanis': 194.3 µmol/min/mg (purified enzyme, pH 9.0, 60°C) [Damak 2011]
Localisation in Penicillium sp. 'occitanis': extracellular [Damak 2011]
Source tissue in Penicillium sp. 'occitanis': highest level of Pel1 activity, 434 U/ml, is obtained in a medium supplemented with apple pectin [Damak 2011]
Post-translational modification in Penicillium sp. 'occitanis': glycoprotein (Pel1 is 7.7% glycosylated) [Damak 2011]
Subunits in Penicillium sp. 'occitanis': x * 39000, Pel1, SDS-PAGE [Damak 2011]
Molecular weight in Penicillium sp. 'occitanis': 39000 Da (x * 39000, Pel1, SDS-PAGE) [Damak 2011]
pH optimum in Penicillium sp. 'occitanis': 9 [Damak 2011]
Temperature optimum in Penicillium sp. 'occitanis': 60 °C [Damak 2011]
pI in Penicillium sp. 'occitanis': 6.5 (Pel1, isoelectric focusing) [Damak 2011]
Thermal stability in Penicillium sp. 'occitanis': 60 °C (purified native Pel1, half-life is 14.2 min at pH 7.0, 16.4 min at pH 9.0, the half-life is increased by Ca2+) [Damak 2011]
Purification in Penicillium sp. 'occitanis': native extracellular Pel1 71fold by anion exchange chromatography [Damak 2011]
Names used in Penicillium sp. 'occitanis': Pel1 [Damak 2011]

Protein in Colletotrichum gloeosporioides: studied in [Wattad 1994, Yakoby 2000, Kramer-Haimovich 2006, Miyara 2008]; pac1 (Q8J254) [Drori 2003]
Natural substrates and products in Colletotrichum gloeosporioides: the pathogenicity of Colletotrichum gloeosporioides is dependent on its ability to secrete pectate lyase. The host pH in pericarp regulates the secretion. Secretion is detected when the pH reaches 5.8 and the level of secretion increases up to pH 6.5 [Yakoby 2000]; as the external pH increases from 4.0 to 6.0, pectate lyase and other extracellular proteins are secreted and accumulate. Nitrogen assimilation also is required for enzyme secretion at pH 6.0. The ambient pH and the nitrogen source are independent regulatory factors for processes linked to secretion of pectate lyase and virulence of Colletotrichum gloeosporioides [Drori 2003]; when the fungus is grown at pH 4.0 or 6.0 in the absence of a nitrogen source, neither pelB (encoding pectate lyase) transcription nor pectate lyase secretion is detected. pelB transcription and pectate lyase secretion are both detected when Colletotrichum gloeosporioides is grown at pH 6.0 in the presence of ammonia accumulated from different nitrogen sources. The early accumulation of ammonia induces early pelB expression and pectate lyase secretion. Nit mutants of Colletotrichum gloeosporioides, which cannot utilize KNO3 as a nitrogen source, do not secrete ammonia, alkalinize the medium, or secrete pectate lyase. If Nit mutants are grown at pH 6.0 in the presence of glutamate, then pectate lyase secretion is induced [Kramer-Haimovich 2006]
Metals and ions in Colletotrichum gloeosporioides: Ca2+ (required) [Wattad 1994]
Inhibitors (-) in Colletotrichum gloeosporioides: EDTA [Wattad 1994]; epicatechin (epicatechin may be involved in the resistance of unripe avocado fruits by inhibiting the pectate lyase activity of Colletotrichum gloeosporoides) [Wattad 1994]
KM in Colletotrichum gloeosporioides: Km for polygalacturonic acid: 0.134 mg/ml [Wattad 1994]
Specific activity in Colletotrichum gloeosporioides: 248 µmol/min/mg [Wattad 1994]
Localisation in Colletotrichum gloeosporioides: extracellular [Drori 2003]
Variants in Colletotrichum gloeosporioides: regulation of pectate lyase secretion by knocking out PAC1, which encodes the PacC transcription factor that regulates gene products with pH-sensitive activities is studied. Loss-of-function PAC1 mutants show 85% reduction of PELB transcript expression, delayed pectate lyase secretion and dramatically reduced virulence, as detected in infection assays with avocado fruits. PELB is up-regulated in the presence of carbon sources. When glucose is used as a carbon source in the medium for the WT strain and the knock out pac1 mutant PELB transcript expression and PL secretion are activated [Miyara 2008]
Subunits in Colletotrichum gloeosporioides: x * 40000, isoenzyme PelZ, SDS-PAGE [Wattad 1994]
Molecular weight in Colletotrichum gloeosporioides: 39000 Da (gel filtration) [Wattad 1994]; 40000 Da (x * 40000, isoenzyme PelZ, SDS-PAGE) [Wattad 1994]
pH optimum in Colletotrichum gloeosporioides: 8.9 [Wattad 1994]
Application in Colletotrichum gloeosporioides: molecular biology (pH-regulated response is only part of a multi-factor regulation of PELB. Sugars are also needed to promote the transition from quiescent to active necrotrophic development by the pathogen) [Miyara 2008]
Names used in Colletotrichum gloeosporioides: pectate lyase [Miyara 2008]

Protein in Caldicellulosiruptor bescii: Athe_1854 (B9MKT4) [Alahuhta 2011, Alahuhta 2015]
Substrates and products in Caldicellulosiruptor bescii: reaction mechanism can be explained by an antiperiplanar trans-elimination reaction, in which Lys108 abstracts a proton from the C5 atom. An acidified water molecule completes the anti beta-elimination reaction by protonating the O4 atom of the substrate. Both the C5 hydrogen and C4 hydroxyl groups of the substrate must be orientated in axial configurations [Alahuhta 2015]
Function in Caldicellulosiruptor bescii: evolution (the enzyme belongs to pectate lyase family 3) [Alahuhta 2011]
Variants in Caldicellulosiruptor bescii: D107N (complete loss of activity, crystallization data) [Alahuhta 2015]; E84A (complete loss of activity) [Alahuhta 2015]; K108A (complete loss of activity, crystallization data) [Alahuhta 2015]; K108A/D107N (crystallization data) [Alahuhta 2015]; K108A/E39Q (crystallization data) [Alahuhta 2015]; K108A/Q111A (crystallization data) [Alahuhta 2015]; K108A/Q111N (crystallization data) [Alahuhta 2015]; K108A/R133A (crystallization data) [Alahuhta 2015]
pH optimum in Caldicellulosiruptor bescii: 8.5 [Alahuhta 2015]
pH range in Caldicellulosiruptor bescii: 7 (more than 10% of maximum activity) [Alahuhta 2015]
Crystal structure in Caldicellulosiruptor bescii: purified recombinant N-terminally His6-tagged enzyme, sitting drop vapor diffusion method, mixing of 0.0002 ml of protein containing 15 mg/ml protein, 20 mM acetic acid, pH 5, 100 mM NaCl and 5 mM CaCl2, with 0.0002 ml of well solution, containing 0.2 M ammonium phosphate monobasic, 0.1 M Tris, pH 8.5, and 50% v/v 2-methyl-2,4-pentanediol, 20°C, X-ray diffraction structure determination and analysis at 1.5 A resolution, molecular replacement method, modeling [Alahuhta 2011]; structures of seven active-site mutants, five of them in complex with intact trigalacturonic acid [Alahuhta 2015]
Cloning in Caldicellulosiruptor bescii: recombinant expression of N-terminally His6-tagged enzyme in Escherichia coli strain BL21(DE3) [Alahuhta 2011]
Purification in Caldicellulosiruptor bescii: recombinant N-terminally His6-tagged enzyme from Escherichia coli strain BL21(DE3) by nickel affinity chromatography, dialysis, gel filtration, and ultrafiltration [Alahuhta 2011]
Names used in Caldicellulosiruptor bescii: Athe_1854 (locus name) [Alahuhta 2015]

Protein in Thermotoga maritima: pelA (Q9WYR4) (DSM 3109) [McDonough 2002]; studied in [Li 2009]
Natural substrates and products in Thermotoga maritima: the enzyme is involved in degradation of the pectate portion of the primary plant cell wall [McDonough 2002]
Substrates and products in Thermotoga maritima: polygalacturonate -> unsaturated oligogalacturonides [Li 2009]
Metals and ions in Thermotoga maritima: Ca2+ (PelC is dependent on Ca2+ for activity and stability) [Li 2009]
KM in Thermotoga maritima: 0.11 mM for Polygalacturonate [Li 2009]
Variants in Thermotoga maritima: C132I/C156N/C194L (mutations increase expression level) [McDonough 2002]
Molecular weight in Thermotoga maritima: 43000 Da (recombinant enzyme, SDS-PAGE) [Li 2009]
pH optimum in Thermotoga maritima: 8.5 [Li 2009]
Temperature optimum in Thermotoga maritima: 90 °C [Li 2009]
pH stability in Thermotoga maritima: 8.2-9.8 [Li 2009]
Thermal stability in Thermotoga maritima: 60-95 °C (the enzyme keeps stable, possesses a high level of activity at 60°C and a half-life of almost 2 h at 95°C) [Li 2009]
Crystal structure in Thermotoga maritima: crystallization of mutant enzyme C132I/C156N/C194L, hanging-drop vapour-diffusion method [McDonough 2002]
Cloning in Thermotoga maritima: expression in Bacillus licheniformis [McDonough 2002]; expressed in Escherichia coli JM109 cells [Li 2009]
Names used in Thermotoga maritima: pectate lyase C [Li 2009]; pelC [Li 2009]

Protein in Paenibacillus campinasensis: D8WN00 [Ko 2011]
Substrates and products in Paenibacillus campinasensis: pectate -> ? (i.e. polygalacturonic acid, cleavage of the pectate alpha-1,4-glycosidic bond by Pel-BL11) [Ko 2011]
Specific activity in Paenibacillus campinasensis: 1623 µmol/min/mg (purified recombinant His-tagged Pel-BL11, pH 10.0, 50°C) [Ko 2011]
Subunits in Paenibacillus campinasensis: x * 34500-38200, recombinant His-tagged enzyme, SDS-PAGE [Ko 2011]
pH optimum in Paenibacillus campinasensis: 10 [Ko 2011]
pH range in Paenibacillus campinasensis: 7-11 (activity range) [Ko 2011]
Temperature optimum in Paenibacillus campinasensis: 50 °C [Ko 2011]
Temperature range in Paenibacillus campinasensis: 40-70 °C (activity range) [Ko 2011]
Thermal stability in Paenibacillus campinasensis: 40 °C (purified recombinant His-tagged enzyme, half-life is 288 min at pH 10.0) [Ko 2011]; 50 °C (purified recombinant His-tagged enzyme, stable up to for 3 h, half-lives at pH 7.0-11.0 are 327-103 min, half-life of 147 min at pH 10.0, overview) [Ko 2011]; 60 °C (purified recombinant His-tagged enzyme, half-life is 207 min at pH 10.0) [Ko 2011]; 70 °C (purified recombinant His-tagged enzyme, half-life is 120 min at pH 10.0) [Ko 2011]
Cloning in Paenibacillus campinasensis: DNA and amino acid sequence determination and analysis, expression of His-tagged Pel-BL11 in Escherichia coli pET25b [Ko 2011]
Purification in Paenibacillus campinasensis: recombinant His-tagged Pel-BL11 from Escherichia coli by nickel affinity and anion exchange chromatography [Ko 2011]
Application in Paenibacillus campinasensis: industry (enzyme treatment in fibre degumming validated by weight loss in gampi and paper mulberry fibres) [Ko 2011]
Names used in Paenibacillus campinasensis: Pel-BL11 [Ko 2011]

Protein in Treponema pectinovorum: pelA (Q7X0P2) (ATCC 33768) [Walker 2003]
Substrates and products in Treponema pectinovorum: esterified pectin -> ? (94% esterified pectin. 97% of the activity with polygalacturonic acid) [Walker 2003]; pectin -> ? (80% of the activity with polygalacturonic acid) [Walker 2003]; polygalacturonic acid -> ? [Walker 2003]
Metals and ions in Treponema pectinovorum: Ca2+ (requires Ca2+, optimal activity with 0.25 mM) [Walker 2003]
Inhibitors (-) in Treponema pectinovorum: EDTA (3 mM, complete inhibition. Lyase activity can be restored by further addition of 5 mM CaCl2) [Walker 2003]; MnSO4 (0.1 mM, 10% decrease in activity) [Walker 2003]; ZnSO4 (0.1 mM, 90% decrease in activity) [Walker 2003]
pH optimum in Treponema pectinovorum: 9 [Walker 2003]
pH range in Treponema pectinovorum: 8-10 (pH 8.0: about 50% of maximal activity, pH 10.0: about 40% of maximal activity) [Walker 2003]
Temperature optimum in Treponema pectinovorum: 45 °C [Walker 2003]
Temperature range in Treponema pectinovorum: 37-50 °C (37°C: about 85% of maximal activity, 50°C: about 75% of maximal activity) [Walker 2003]
Cloning in Treponema pectinovorum: expression in Escherichia coli [Walker 2003]
Purification in Treponema pectinovorum: 6*His-tagged recombinant enzyme [Walker 2003]
Names used in Treponema pectinovorum: PelA [Walker 2003]

Protein in Heterodera schachtii: pel2 (A3F5B9), pel1 (A3F5C0) [Vanholme 2007]
Localisation in Heterodera schachtii: extracellular (Hspel1) [Vanholme 2007]; extracellular (Hspel2) [Vanholme 2007]
Subunits in Heterodera schachtii: x * 24700, Hspel2, calculated from sequence [Vanholme 2007]; x * 26020, Hspel1, calculated from sequence [Vanholme 2007]
Molecular weight in Heterodera schachtii: 24700 Da (x * 24700, Hspel2, calculated from sequence) [Vanholme 2007]; 26020 Da (x * 26020, Hspel1, calculated from sequence) [Vanholme 2007]
pI in Heterodera schachtii: 9.2 (Hspel2, calculated from sequence) [Vanholme 2007]; 9.3 (Hspel1, calculated from sequence) [Vanholme 2007]
Cloning in Heterodera schachtii: Hspel1 full-length cDNA sequence [Vanholme 2007]; Hspel2 full-length cDNA sequence [Vanholme 2007]
Purification in Heterodera schachtii: Hspel1 [Vanholme 2007]; Hspel2 [Vanholme 2007]
Names used in Heterodera schachtii: Hspel1 [Vanholme 2007]; Hspel2 [Vanholme 2007]

Protein in Streptomyces coelicolor: SCO2821 (Q93J76), SCO1880 (Q93RU6) [Xiao 2008]
Substrates and products in Streptomyces coelicolor: polygalacturonic acid -> ? [Xiao 2008]
Metals and ions in Streptomyces coelicolor: Ca2+ (Ca2+-dependent activity) [Xiao 2008]
Specific activity in Streptomyces coelicolor: 0.14 µmol/min/mg [Xiao 2008]; 0.22 µmol/min/mg [Xiao 2008]
Molecular weight in Streptomyces coelicolor: 44300 Da (mature protein, predicted from cDNA) [Xiao 2008]; 49900 Da (mature protein, predicted from cDNA) [Xiao 2008]
pH optimum in Streptomyces coelicolor: 8.5 [Xiao 2008]; 9 [Xiao 2008]
Temperature optimum in Streptomyces coelicolor: 40 °C [Xiao 2008]
Temperature range in Streptomyces coelicolor: 40-50 °C [Xiao 2008]
pH stability in Streptomyces coelicolor: 4-12 (enzymes are stable for 24 h at pH 4-12) [Xiao 2008]
Names used in Streptomyces coelicolor: pectate lyase [Xiao 2008]; ScPL NP_626147 [Xiao 2008]; ScPL NP_627050 [Xiao 2008]

Protein in Gossypium hirsutum: Q4JLV6 (variant acc 7235) [Wang 2010]
Substrates and products in Gossypium hirsutum: de-esterified pectin -> 4,5-unsaturated oligogalacturonates (PEL can randomly catalyze the apha(1-4) linkages of de-esterified pectin by beta-elimination) [Wang 2010]; polygalacturonate -> unsaturated oligogalacturonides [Wang 2010]
Function in Gossypium hirsutum: physiological function (PEL may play an important role in the process of normal fiber elongation in cotton) [Wang 2010]
Expression in Gossypium hirsutum: up-regulated (the PEL gene is preferentially expressed in fibers at 10 days-post anthesis) [Wang 2010]
Source tissue in Gossypium hirsutum: fiber [Wang 2010]; leaf (PEL transcripts are much lower in leaf compared to fibres) [Wang 2010]; ovulum (PEL transcripts are much lower in ovule compared to fibres) [Wang 2010]; root (PEL transcripts are much lower in roots compared to fibres) [Wang 2010]; stem (PEL transcripts are much lower in stem compared to fibres) [Wang 2010]
Molecular weight in Gossypium hirsutum: 45000 Da (calculated from amino acid sequence) [Wang 2010]
pI in Gossypium hirsutum: 7.1 (calculated from amino acid sequence) [Wang 2010]
Cloning in Gossypium hirsutum: expressed in Escherichia coli [Wang 2010]
Purification in Gossypium hirsutum: Ni-NTA-agarose column chromatography [Wang 2010]
Names used in Gossypium hirsutum: Pel [Wang 2010]

Protein in Georgenia muralis: studied in [Sasaki 2015]
Substrates and products in Georgenia muralis: best substrates are pectates with a degree of esterification of 14%, and relative degradation rates for pectic substrates with degree of esterification between 5 and 75% are more than 60% [Sasaki 2015]; polygalacturonate -> unsaturated oligogalacturonides [Sasaki 2015]
Inhibitors (-) in Georgenia muralis: not significantly inhibitory: 5 mM dithiothreitol, 2-mercaptoethanol, N-ethylmaleimide, monoiodo acetate, EDTA, and EGTA and 0.1 mM p-chloromercuribenzoate [Sasaki 2015]
Specific activity in Georgenia muralis: 124 µmol/min/mg (pH 10, 50°C) [Sasaki 2015]
Localisation in Georgenia muralis: extracellular [Sasaki 2015]
Source tissue in Georgenia muralis: culture fluid [Sasaki 2015]
Post-translational modification in Georgenia muralis: no glycoprotein [Sasaki 2015]
Subunits in Georgenia muralis: x * 23000 plus x * 23500, SDS-PAGE [Sasaki 2015]
Molecular weight in Georgenia muralis: 75000 Da (gel filtration) [Sasaki 2015]
pH optimum in Georgenia muralis: 10.4 [Sasaki 2015]
Temperature optimum in Georgenia muralis: 50 °C [Sasaki 2015]
pH stability in Georgenia muralis: 6.5-11 (40°C, stable) [Sasaki 2015]
Thermal stability in Georgenia muralis: 75 °C (15 min, 60% residual activity) [Sasaki 2015]
Purification in Georgenia muralis: purification by anion exchange chromatography, followed by heat treatment of the enzyme solution at 60°C for 30 min, and a gel filtration [Sasaki 2015]

References:
[Kamimiya 1977] Kamimiya, S.; Itho, Y.; Izaki, K.; Takahashi, H. Purification and properties of a pectate lyase in Erwinia aroideae (1977), Agric. Biol. Chem., 41, 975-981.
[Stutzenberger 1987] Stutzenberger, F.J. Inducible thermoalkalophilic polygalacturonate lyase from Thermomonospora fusca (1987), J. Bacteriol., 169, 2774-2780.
[Wattad 1994] Wattad, C.; Dinoor, A.; Prusky, D. Purification of pectate lyase produced by Colletotrichum gloeosporioides and its inhibition by epicatechin: a possible factor involved in the resistance of unripe avocado fruits to anthracnose (1994), Mol. Plant Microbe Interact., 7, 293-297.
[McDonough 2002] McDonough, M.A.; Ryttersgaard, C.; Bjornvad, M.E.; Lo Leggio, L.; Schulein, M.; Schroder Glad, S.O.; Larsen, S. Crystallization and preliminary X-ray characterization of a thermostable pectate lyase from Thermotoga maritima (2002), Acta Crystallogr. Sect. D, 58, 709-711.
[Yakoby 2000] Yakoby, N.; Kobiler, I.; Dinoor, A.; Prusky, D. pH regulation of pectate lyase secretion modulates the attack of Colletotrichum gloeosporioides on avocado fruits (2000), Appl. Environ. Microbiol., 66, 1026-1030.
[Drori 2003] Drori, N.; Kramer-Haimovich, H.; Rollins, J.; Dinoor, A.; Okon, Y.; Pines, O.; Prusky, D. External pH and nitrogen source affect secretion of pectate lyase by Colletotrichum gloeosporioides (2003), Appl. Environ. Microbiol., 69, 3258-3262.
[Walker 2003] Walker, S.G.; Ryan, M.E. Cloning and expression of a pectate lyase from the oral spirochete Treponema pectinovorum ATCC 33768 (2003), FEMS Microbiol. Lett., 226, 385-390.
[Si Si 2005] Si Si, H.; Kurokawa, J.; Suryani; Kimura, T.; Ohmiya, K.; Sakka, K. A novel thermophilic pectate lyase containing two catalytic modules of Clostridium stercorarium (2005), Biosci. Biotechnol. Biochem., 69, 2138-2145.
[Si Si 2006] Si Si, H.; Kikuta, T.; Sakka, M.; Kimura, T.; Sakka, K. Enzymatic properties of two catalytic modules of Clostridium stercorarium pectate lyase Pel9A (2006), Biosci. Biotechnol. Biochem., 70, 667-671.
[Kramer-Haimovich 2006] Kramer-Haimovich, H.; Servi, E.; Katan, T.; Rollins, J.; Okon, Y.; Prusky, D. Effect of ammonia production by Colletotrichum gloeosporioides on pelB activation, pectate lyase secretion, and fruit pathogenicity (2006), Appl. Environ. Microbiol., 72, 1034-1039.
[Vanholme 2007] Vanholme, B.; Van Thuyne, W.; Vanhouteghem, K.; de Meutter, J.; Cannoot, B.; Gheysen, G. Molecular characterization and functional importance of pectate lyase secreted by the cyst nematode Heterodera schachtii (2007), Mol. Plant Pathol., 8, 267-278.
[Xiao 2008] Xiao, Z.; Boyd, J.; Grosse, S.; Beauchemin, M.; Coupe, E.; Lau, P.C. Mining Xanthomonas and Streptomyces genomes for new pectinase-encoding sequences and their heterologous expression in Escherichia coli (2008), Appl. Microbiol. Biotechnol., 78, 973-981.
[Miyara 2008] Miyara, I.; Shafran, H.; Kramer Haimovich, H.; Rollins, J.; Sherman, A.; Prusky, D. Multi-factor regulation of pectate lyase secretion by Colletotrichum gloeosporioides pathogenic on avocado fruits (2008), Mol. Plant Pathol., 9, 281-291.
[Wang 2010] Wang, H.; Guo, Y.; Lv, F.; Zhu, H.; Wu, S.; Jiang, Y.; Li, F.; Zhou, B.; Guo, W.; Zhang, T. The essential role of GhPEL gene, encoding a pectate lyase, in cell wall loosening by depolymerization of the de-esterified pectin during fiber elongation in cotton (2010), Plant Mol. Biol., 72, 397-406.
[Li 2009] Li, P.; Jing, Q.; Shao, W. Expression, purification and characterization of a thermostable pectate lyase from Thermotoga maritima (2009), Sheng Wu Gong Cheng Xue Bao, 25, 223-229.
[Payasi 2009] Payasi, A.; Sanwal, R.; Sanwal, G. Microbial pectate lyases: Characterization and enzymological properties (2009), World J. Microbiol. Biotechnol., 25, 1-14.
[Ko 2011] Ko, C.; Tsai, C.; Tu, J.; Tang, S.; Liu, C. Expression and thermostability of Paenibacillus campinasensis BL11 pectate lyase and its applications in bast fibre processing (2011), Ann. Appl. Biol., 158, 218-225.
[Ouattara 2010] Ouattara, H.G.; Reverchon, S.; Niamke, S.L.; Nasser, W. Biochemical properties of pectate lyases produced by three different Bacillus strains isolated from fermenting cocoa beans and characterization of their cloned genes (2010), Appl. Environ. Microbiol., 76, 5214-5220.
[Ouattara 2011] Ouattara, H.G.; Reverchon, S.; Niamke, S.L.; Nasser, W. Molecular identification and pectate lyase production by Bacillus strains involved in cocoa fermentation (2011), Food Microbiol., 28, 1-8.
[Damak 2011] Damak, N.; Hadj-Taieb, N.; Bonnin, E.; Ben Bacha, A.; Gargouri, A. Purification and biochemical characterization of a novel thermoactive fungal pectate lyase from Penicillium occitanis (2011), Process Biochem., 46, 888-893.
[Alahuhta 2011] Alahuhta, M.; Chandrayan, P.; Kataeva, I.; Adams, M.W.; Himmel, M.E.; Lunin, V.V. A 1.5 A resolution X-ray structure of the catalytic module of Caldicellulosiruptor bescii family 3 pectate lyase (2011), Acta Crystallogr. Sect. F, 67, 1498-1500.
[Alahuhta 2015] Alahuhta, M.; Taylor, L.E.; Brunecky, R.; Sammond, D.W.; Michener, W.; Adams, M.W.; Himmel, M.E.; Bomble, Y.J.; Lunin, V. The catalytic mechanism and unique low pH optimum of Caldicellulosiruptor bescii family 3 pectate lyase (2015), Acta Crystallogr. Sect. D, 71, 1946-1954 .
[Zhou 2015] Zhou, C.; Ye, J.; Xue, Y.; Ma, Y. Directed evolution and structural analysis of alkaline pectate lyase from the alkaliphilic bacterium Bacillus sp. strain N16-5 to improve its thermostability for efficient ramie degumming (2015), Appl. Environ. Microbiol., 81, 5714-5723 .
[Sasaki 2015] Sasaki, M.; Koide, O.; Kobayashi, T.; Usami, R.; Horikoshi, K. A pectate lyase from a deep subseafloor Georgenia muralis with unusual molecular characteristics (2015), Extremophiles, 19, 119-125 .